4-sulfanilic acid
Mus musculus, Comparative Toxicogenomics Database, MeSH C100016

Effects on cell and tissue processes:
- 4-sulfanilic acid results in decreased sulfotransferase activity, in Liver (PMID 28356238)
